Caption: (a) Concentration-changes of eicosanoids after platelet activation with ristocetin at different TMAO-concentrations in relation to before activation. (b) Pathway classification of the quantified PUFA metabolites after platelet activation, including the most relevant enzyme classes. Concentration changes are marked using frames (red – increased, blue – decreased). The horizontal black line separates precursor fatty acids from metabolic products. TMAO indicates trimethylamine-N-oxide; a/gLA, α/γ-linolenic acid; ARA, arachidonic acid; COX, cyclooxygenase; DHA, docosahexaenoic acid; DHET, dihydroxy-eicosatrienoic acid; DHGLA, dihomo-γ-linolenic acid; EPA, eicosapentaenoic acid; ETE, eicosatetraenoic acid; HEPE, hydroxy-eicosapentaenoic acid; HETE, hydroxyl-eicosatetraenoic acid; HHT, hydroxy-heptadecatrienoic acid HODE, hydroxyl-octadecadienoic acid; LA, linoleic acid; LOX, lipoxygenase; PLA2, phospholipase A2.
Paper: Influence of Trimethylamine N-Oxide on Platelet Activation. Julian Josef Emonds, et al. Nutrients. 2022 Aug;14(16):3261. PMC9413306, F4
Pathway figure: Influence of Trimethylamine N-Oxide on Platelet Activation
